MNXR200887: reaction in the MetaNetX namespace

Reaction: myceliothermophin E + H2O2 = 3-{[(1S,2R,4aR,6R,8aS)-2-(but-2-en-2-yl)-3,4a,6-trimethyl-1,2,4a,5,6,7,8,8a-octahydronaphthalen-1-yl](hydroxy)methylidene}-5-(2-methylpropyl)-2,3-dihydro-1H-pyrrol-2-one + O2
Mass and charge balanced.

The same reaction in each source database:
- Rhea 67304: 3-{[(1S,2R,4aR,6R,8aS)-2-(but-2-en-2-yl)-3,4a,6-trimethyl-1,2,4a,5,6,7,8,8a-octahydronaphthalen-1-yl](hydroxy)methylidene}-5-(2-methylpropyl)-2,3-dihydro-1H-pyrrol-2-one + O2 = myceliothermophin E + H2O2
